Decrease, Cell proliferation leads to Inhibition, Liver regeneration
Key event relationship 3586, AOP-Wiki
Upstream event: Decrease, Cell proliferation
Downstream event: Inhibition, Liver regeneration

Part of:
- DBDPE-induced DNA damage increase in liver leading to Non-alcoholic fatty liver disease via liver steatosis and inhibition of regeneration (AOP 591)